Compound: Ambrosin
KEGG compound C09292
Also called: 6beta-Hydroxy-4-oxo-10alphaH-ambrosa-2,11(13)-dien-12-oic acid gamma-lactone

Properties:
- Formula: C15H18O3
- Exact mass: 246.1256
- Mol weight: 246.30

Classification:
- Phytochemical compounds > Terpenoids > Sesquiterpenoids (C15) > Pseudoguaianolide

Cross-references:
- CAS: 509-93-3
- PubChem: 11483
- ChEBI: 2629
- KNApSAcK: C00003210
- NIKKAJI: J10.275J
